Enolase (gene ENO, UniProt B9EAH1, HMDBP13191); also called 2-phospho-D-glycerate hydro-lyase, 2-phosphoglycerate dehydratase

Organism: Macrococcoides caseolyticum JCSC5402
EC: 4.2.1.11
Specific function: Catalyzes the reversible conversion of 2-phosphoglycerate into phosphoenolpyruvate. It is essential for the degradation of carbohydrates via glycolysis.
Domains: Enolase_C (PF00113), Enolase_N (PF03952)

Pathways:
Biosynthesis of amino acids (map01230); Biosynthesis of secondary metabolites (map01110); Carbon metabolism (map01200); glycolysis; Glycolysis / Gluconeogenesis (map00010); Methane metabolism (map00680); Microbial metabolism in diverse environments (map01120); RNA degradation (map03018)

Gene Ontology:
Biological process: glycolysis
Cellular component: cell surface; extracellular region; phosphopyruvate hydratase complex
Molecular function: magnesium ion binding; phosphopyruvate hydratase activity

References:
PMID 19074389